Neurotrophic-tropomyosin receptor tyrosine kinase (NTRK) receptor signaling pathway and inhibitors
Analysis of NTRK Alterations in Pan-Cancer Adult and Pediatric Malignancies: Implications for NTRK-Targeted Therapeutics. Ryosuke Okamura, et al. JCO Precis Oncol. 2018;2:PO.18.00183. PMC6329466, F1

Neurotrophic-tropomyosin receptor tyrosine kinase (NTRK) receptor signaling pathway and inhibitors. The ligands nerve growth factor (NGF), brain-derived neurotrophic factor (BDNF), neurotrophin 3 (NT-3), and NT-4 bind to their receptors, namely NTRK1 (tropomyosin receptor kinase A or TrkA), NTRK2 (tropomyosin receptor kinase B or TrkB), and NTRK3 (tropomyosin receptor kinase C or TrkC). These receptors are under the regulation of the co-receptor p75 neurotrophin receptor (p75NTR). The binding of the ligand to the receptor promotes to the dimerization of the receptor and its subsequent intracellular phosphorylation. Several signaling cascades are further activated—phospholipase Cγ (PLC-γ), mitogen-activated protein kinase (MAPK), and phosphoinositide-3-kinase (PI3K) —and are converging to protumorigenic cell processes, such as proliferation, survival invasion, or differentiation. The hyperactivation of the NTRK signaling pathway induced by NTRK alterations—fusions or point mutations—can be overcome by the use of NTRK antagonists (eg, ANA-12 and cyclotraxin B) or small-molecule tyrosine kinase inhibitors (eg, larotrectinib and entrectinib). For now, only small-molecule tyrosine kinase inhibitors are used in the clinic.

Possible Homo sapiens genes, matched automatically to the figure's text: BDNF, NGF, NTRK2, NTRK3
